Asunaprevir Predicted Metabolism Pathway new (PW175974)

Organism: Homo sapiens
Category: Metabolic

Proteins
Cytochrome P450 3A4 (CYP3A4, P08684)

Compounds and other labels in the diagram
Liver

Summary
Metabolites of Asunaprevir are predicted with biotransformer.

References
PMID 35536252